RPA12 (SGD:S000003824)
Organism: Saccharomyces cerevisiae S288C
Type: Gene Ontology causal activity model

Annotated activities:
- RPA12 has RNA polymerase II-specific DNA-binding transcription factor binding; input MSN4 [PMID 27637775]
- RPA12 acts in nucleolar large rRNA transcription by RNA polymerase I [PMID 9121426]
- RPA12 acts in transcription by RNA polymerase I [PMID 9837969]
- RPA12 acts in negative regulation of transcription by RNA polymerase II (input AYR1) [PMID 27637775]
- RPA12 acts in termination of RNA polymerase I transcription [PMID 15073335]
- RPA12 has zinc ion binding [PMID 30358795]
Other statements:
- RPA12 (contributes to DNA-directed RNA polymerase activity) [PMID 9837969]
- RPA12 (part of RNA polymerase I complex) [PMID 11486042]